A drug

[Properties]
- Formula: (C12H14NO5S. Na)2. 5H2O
- Exact mass: 704.1509
- Mol weight: 704.68

[Efficacy]
- Antibacterial, Cell wall biosynthesis inhibitor

[Targets]
- penicillin binding protein

[Pathways of the targets]
- Peptidoglycan biosynthesis (ko00550)

[Class]
- Antibacterial
- DG01710  beta-Lactam antibiotic
- DG01713  Penicillin skeleton group
- DG01486  Penem

The drug described above: Faropenem sodium hydrate (JP19)
KEGG drug D01839
Also called: Farom (TN)

[Classification]
- Anatomical Therapeutic Chemical (ATC) classification > J ANTIINFECTIVES FOR SYSTEMIC USE > J01 ANTIBACTERIALS FOR SYSTEMIC USE > J01D OTHER BETA-LACTAM ANTIBACTERIALS > J01DI Other cephalosporins and penems > J01DI03 Faropenem
- Therapeutic category of drugs in Japan > 6  Agents against pathologic organisms and parasites > 61  Antibiotics > 613  Acting mainly on gram-positive and gram-negative bacteria > 6139  Others
- Drug groups > Antibacterial > DG01710  beta-Lactam antibiotic > DG01713  Penicillin skeleton group > DG01486  Penem > DG00594  Faropenem
- Antimicrobials > Antibacterials > Cell wall biosynthesis inhibitor, beta-lactam > Other cephalosporin
- Drugs listed in the Japanese Pharmacopoeia > Chemicals

[Comment]
- Therapeutic category: 6139
- ATC code: J01DI03
- Chemical structure group: DG00594
- Product (DG00594): D01839<JP>

[Cross-references]
- PubChem: 7848901
- LigandBox: D01839
